Organism: Mus musculus
Source: miRTarBase
Content: experimentally tested microRNA to target interactions; genes are those of the organism named

Weak evidence from HITS-CLIP聽, PMID 24038734 (3):
- Map1b (microtubule-associated protein 1B)
- Tmem127 (transmembrane protein 127)
- Txlna (taxilin alpha)

microRNA: hsa-miR-512-3p
